SRPK3 (Homo sapiens): relations recorded in HumanCyc
The pairs below are inferred automatically from reactions and complexes. Any citations are for those, not for the pair itself.

SRPK3 catalyses a step that follows the step catalysed by OGA [PMID 11788610].